Pathway figure: The superoxide stress response in SOD-deficient bacteria
Paper: Revisiting oxygen toxicity: evolution and adaptation to superoxide in a SOD-deficient bacterial pathogen. Samuel G. Huete, et al. mBio. 2025 Aug;16(8). PMC12345160, F7

Caption: Model for the superoxide stress response in SOD-deficient bacteria. (A) In SOSE-containing organisms, rapid reduction of superoxide into hydrogen peroxide prevents cysteine oxidation and upregulation of the sulfur assimilatory pathway. (B) In SOSE-deficient organisms, such as L. interrogans, the low rate of superoxide reduction favors reversible (disulfide bond and sulfenic acid) and irreversible (sulfinic and sulfonic acids) cysteine oxidation, leading to protein denaturation and damage. The upregulation of the sulfur assimilatory pathway might result in an increased cysteine cellular content. Cysteine could contribute to resistance to oxidative damage by protecting thiol groups of cysteine residues from oxidation through thiolation (arrow 1), by being used for glutathione (GSH) synthesis (arrow 2), by providing sulfur for iron-sulfur clusters (arrow 3), by being incorporated in newly synthesized proteins to replace irreversibly damaged protein during oxidation (arrow 4). Accumulation of oxidized cysteines might signal the upregulation of the sulfur assimilatory pathway. (C) Model for the role of LeuA2 in the superoxide stress response. In normal growth conditions, LeuA1 is the isopropylmalate synthase that catalyzes the first step of leucine synthesis pathway (represented on the top). The inhibition of LeuA1 by leucine is represented by a dashed red line. Two mechanisms can explain LeuA2 upregulation upon superoxide stress. In the first mechanism, LeuA1 is oxidized and LeuA2 production compensates for the inactivation of LeuA1 (mechanism 1). In another mechanism, LeuA2 is produced during oxidative stress to trigger the accumulation of CoASH that protects oxidized cysteine by CoAlation (mechanism 2). In the latter case, LeuA1 could be among the CoAlated proteins. LeuA2 lacks the C-terminal regulatory domain and is not inhibited by leucine
